CNN1 (SGD:S000001942)
Organism: Saccharomyces cerevisiae S288C
Type: Gene Ontology causal activity model

Annotated activities:
- CNN1 has centromeric DNA binding [direct assay: PMID 22561346]
- CNN1 acts in chromosome segregation [physical interaction: PMID 14633972]
- CNN1 acts in negative regulation of kinetochore assembly [mutant phenotype: PMID 22561345]
- CNN1 has protein-containing complex binding; input Ndc80 complex [direct assay: PMID 22561345]
Other statements:
- CNN1 (located in kinetochore) [direct assay: PMID 14633972]
- CNN1 (located in nucleus) [high throughput direct assay: PMID 14562095]